A KEGG ortholog group

Pathways:
- EGFR tyrosine kinase inhibitor resistance (map01521)
- ErbB signaling pathway (map04012)
- Amyotrophic lateral sclerosis (map05014)

Diseases:
- Schizophrenia (H01649)

Functional classification:
- KEGG Orthology (KO) > Brite Hierarchies > Protein families: signaling and cellular processes > Cytokines and neuropeptides
- KEGG Orthology (KO) > Brite Hierarchies > Protein families: signaling and cellular processes > Glycosaminoglycan binding proteins
- Cytokines and neuropeptides > Cytokines > Growth factors (RTK binding)
- Glycosaminoglycan binding proteins > Heparan sulfate / Heparin > Growth factors/receptors

Name of this ortholog: neuregulin 1
KEGG ortholog K05455
Symbol: NRG1

Genes in model organisms:
- Homo sapiens (human): NRG1
- Mus musculus (house mouse): Nrg1
- Rattus norvegicus (rat): Nrg1
- Danio rerio (zebrafish): nrg1

References:
- Holmes WE et al. Identification of heregulin, a specific activator of p185erbB2. Science 256:1205-10 (1992) PMID:1350381
